Reaction: 1-18:1(9Z)-2-lysophosphatidylcholine (MNXM1091652) + (9Z)-octadecenoate (MNXM1364393) = Phosphatidylcholine(18:1(9Z)/18:1(9Z)) (MNXM1093776) + H2O (WATER)
Not balanced or not checked.
Compounds:
- 1-18:1(9Z)-2-lysophosphatidylcholine (MNXM1091652; biggM:1agpc181)
- (9Z)-octadecenoate (MNXM1364393; chebi:30823), C18H33O2, charge -1, SMILES CCCCCCCC/C=C\CCCCCCCC(=O)[O-]
- Phosphatidylcholine(18:1(9Z)/18:1(9Z)) (MNXM1093776; biggM:pc181_9)
- H2O (WATER; mnx:WATER), H2O, charge 0, SMILES [H]O[H]

The same reaction in each source database:
- BiGG: H+ + Octadecenoate (n-C18:1) + 1-18:1(9Z)-2-lysophosphatidylcholine = H2O H2O + Phosphatidylcholine(18:1(9Z)/18:1(9Z))

Names: Phospholipase A2 (18:1(9Z)/18:1(9Z)) (phosphatidylcholine)

Source identifiers: BiGG PLA2PC_OLE_OLE_c
MetaNetX MNXR160916
